Ortholog: Ran-binding protein 9/10
KEGG ortholog K23334
Symbol: RANBP9_10, RANBPM

Functional classification:
- KEGG Orthology (KO) > Brite Hierarchies > Protein families: genetic information processing > Ubiquitin system
- Ubiquitin system > Ubiquitin ligases (E3) > Multi subunit Ring-finger type E3 > CTLH complex

Genes in model organisms:
- Homo sapiens (human): RANBP9, RANBP10
- Mus musculus (house mouse): Ranbp9, Ranbp10
- Drosophila melanogaster (fruit fly): RanBPM
- Caenorhabditis elegans (nematode): gid-1
- Saccharomyces cerevisiae (budding yeast): VID30
- Arabidopsis thaliana (thale cress): RanBPM, AT4G09340
- Rattus norvegicus (rat): Ranbp10, Ranbp9
- Danio rerio (zebrafish): ranbp9, ranbp10
- Schizosaccharomyces pombe (fission yeast): gid1
- Oryza sativa japonica (Japanese rice): 4329666

References:
- Nakamura M et al. When overexpressed, a novel centrosomal protein, RanBPM, causes ectopic microtubule nucleation similar to gamma-tubulin. J Cell Biol 143:1041-52 (1998) PMID:9817760
